Possible Homo sapiens genes, matched automatically to the figure's text: ANXA2, ANXA2P3, MRPL17, PPFIA1, LIAS, STK11IP, TUBE1, STK16, TAOK2, WNK1

Caption: Signaling pathways of small peptides (SPs) in pollen tube growth, fertilization, and fruit development (A) RALF4 and RALF19 regulate pollen tube growth by interacting with BUPS1/2 receptors, which form complexes with ANXUR1/2 (ANX1/2). LLG2 and LLG3 act as co‐receptors, enhancing the receptor complex activity. This binding activates the MARIS signaling pathway and Mildew Resistance Locus O (MLO) proteins, leading to Ca²⁺ influx, which maintains pollen tube integrity and prevents premature rupture as the pollen tube elongates toward the ovule. Meanwhile, LURE peptides secreted by synergid cells guide pollen tubes to the ovule micropyle by forming a gradient sensed through the MDIS1–MIK1/MIK2 receptor complex. LURE1 binding induces receptor dimerization, activating MIK1 kinase and downstream signaling. PRK6 amplifies LURE signaling by interacting with ROPGEFs to activate ROP1, driving cytoskeletal remodeling. LIP1 and LIP2 stabilize the receptor complex for micropylar guidance and ensure efficient signal transmission to ROPGEFs and PRK6. This cascade reorganizes actin and microtubules, enabling pollen tube reorientation along the gradient. LURE signaling redistributes PRK6, MDIS1, and LIP1/2 to the pollen tube tip, enhancing sensitivity and promoting fertilization. (B) RALF34 competes with RALF4/19 for binding to the BUPS1/2–ANXUR1/2 complex, initiating a downstream signaling cascade that triggers pollen tube rupture and releases sperm cells for fertilization. EPFL2 and EPFL9 regulate ovule initiation and fruit growth through the ERECTA family receptors (ER, ERL1, ERL2). EPFL2 ensures proper ovule spacing, preventing twin ovule formation, while EPFL9 promotes fruit elongation. PSK signals through PSKR1 to regulate fruit development by phosphorylating DREB2F, which activates ripening‐related target genes. This pathway is critical for pollen germination, tube growth, and subsequent fruit ripening. BUPS1/2, Buddha's Paper Seal 1/2; LLG2/3, LORELEI‐like GPI‐anchored proteins; RALF, rapid alkalinization factor; ANXUR1/2 (ANX1/2), ANXUR Receptor‐like Kinase 1/2; MARIS, a receptor‐like kinase critical for pollen tube integrity; EPFL2/EPFL9, EPIDERMAL PATTERNING FACTOR‐LIKE 2/9; ER, ERECTA receptor kinase; ERL1/2, ERECTA‐Like 1/2 receptor kinases; PSK, phytosulfokine; PSKR1/2, Phytosulfokine Receptor 1/2; DREB2F, dehydration‐responsive element‐binding protein 2F; MDIS1, Male Discoverer 1; MIK1/MIK2, MDIS1‐Interacting Kinase 1/2; PRK6, Pollen Receptor Kinase 6; ROPGEF, Rho of plant guanine nucleotide‐exchange factor; ROP1, Rho‐Related GTPase from Plants 1; LIP 1/2, Lost In Pollen tube guidance 1/2
Paper: Decoding small peptides: Regulators of plant growth and stress resilience. Fei Xiao, et al. J Integr Plant Biol. 2025 Mar 10;67(3). PMC11951405, F5
Pathway figure: Signaling pathways of small peptides (SPs) in pollen tube growth, fertilization, and fruit development (A) RALF4 and RALF19 regulate pollen tube growth by interacting with BUPS1/2 receptors, which form complexes with ANXUR1/2 (ANX1/2)
